Text mining of the figure suggests these Homo sapiens genes: TNFRSF9, FASN, SREBF1

Caption: A hypothetical model for the tanshinone-IIA-mediated attenuation of lipid accumulation in hepatic cells. Tanshinone IIA promotes ACC1 phosphorylation to attenuate fatty-acid synthesis and lipogenesis. Tanshinone IIA down-regulates FASN, ACC1, and SCD1 expression by inhibiting the LXRα-mediated transcriptional activation, resulting in a reduction in endogenous and fatty-acid-induced lipogenesis as well as lipid-droplet accumulation in hepatic cells.
Paper: Tanshinone IIA Downregulates Lipogenic Gene Expression and Attenuates Lipid Accumulation through the Modulation of LXRα/SREBP1 Pathway in HepG2 Cells. Wan-Yun Gao, et al. Biomedicines. 2021 Mar;9(3):326. PMC8004631, F10
Pathway figure: Hypothetical model for the tanshinone-IIA-mediated attenuation of lipid accumulation in hepatic cells
